L-seryl-[EGF-like domain protein] (cpd43001) in ModelSEED biochemistry

Consumed in:
- UDP-glucose + L-seryl-[EGF-like domain protein] <=> UDP + H+ + 3-O-(beta-D-glucosyl)-L-seryl-[EGF-like domain protein] (rxn54412)
- UDP-xylose + L-seryl-[EGF-like domain protein] <=> UDP + H+ + 3-O-(beta-D-xylosyl)-L-seryl-[EGF-like domain protein] (rxn55175)
- GDP-beta-L-fucose + L-seryl-[EGF-like domain protein] <=> GDP + H+ + 3-O-(alpha-L-fucosyl)-L-seryl-[EGF-like domain protein] (rxn56942)